Carotenoid biosynthetic pathway based on a previous study []
Carotenoid accumulation during tomato fruit ripening is modulated by the auxin-ethylene balance. Liyan Su, et al. BMC Plant Biol. 2015;15:114. PMC4424491, Figure 1

Carotenoid biosynthetic pathway based on a previous study []. Names of intermediate compounds are in black and names of enzymes are in red. IPP = isopentenyl diphosphate, GGPS = GGPP synthase, GGPP = geranyl-geranyl pyrophosphate, PSY = phytoene synthase, PDS = phytoene desaturase, ZISO = zeta-carotene isomerase, ZDS = zeta-carotene desaturase, CRTISO = carotenoid isomerase, ε-LCY = lycopene ε-cyclase, β-LCY = lycopene β-cyclase, CRTR-β = β-carotene hydroxylase, ZEP = zeaxanthin epoxydase, NXD = neoxanthin synthase, CHL = chlorophyllases, ABA = abscisic acid.

Possible Homo sapiens genes, matched automatically to the figure's text: SLC26A4, SLC6A8
